Relations of Homo sapiens PPP2R5C in Comparative Toxicogenomics Database, through Pathway Commons
Pathway Commons computed the links between genes from records about chemicals. Many just mean that two genes share a chemical or a treatment in the cited papers.

PPP2R5C controls expression of H2AX [PMID 25772433].
PPP2R5C has its expression controlled by NOG [PMID 27188386].
PPP2R5C has its state changed by ABCB1 [PMID 25728017, 28903495]; ALAD [PMID 16341691, 19515364, 20510440, 28903495, 30025905, 30081045]; ALDH2 [PMID 28212632, 28903495]; AQP7 [PMID 11972053, 32406909]; AQP9 [PMID 11972053, 19341753, 32406909]; AS3MT [PMID 28537708, 32406909]; BACH1 [PMID 28903495, 36096218]; CTSL [PMID 23968587, 32406909]; GCLM [PMID 25728017, 28903495]; GSTO1 [PMID 16930657, 32406909]; GSTT1 [PMID 25728017, 28903495]; HECTD4 [PMID 28212632, 28903495]; MT2A [PMID 22005883, 28903495]; MYL2 [PMID 28212632, 28903495]; OGA; PNP [PMID 12928150, 19248796, 32406909]; SLC11A2 [PMID 25483413, 28903495]; SLC4A7 [PMID 17687451, 28903495]; SLCO1B1 [PMID 16479312, 32406909]; STIM1 [PMID 24953315, 28903495]; TRPC1 [PMID 24953315, 28903495]; VDR [PMID 19515364, 20692022, 23433214, 28903495].
PPP2R5C is affected by 1-chloro-2,4-dinitrobenzene; 2,2',4,4'-Tetrabromodiphenyl ether [PMID 31675489]; 2,4-dibromophenyl 2,4,6-tribromophenyl ether [PMID 31675489]; Arsenic [PMID 25304211]; CGP 52608 [PMID 28238834]; Copper [PMID 30911355]; FR900359 [PMID 37730182]; Lactic Acid [PMID 30851411]; alpha phellandrene [PMID 25075043]; amiodarone [PMID 19774075]; arsenite(3-) [PMID 32406909]; atrazine [PMID 22378314]; benzo[a]pyrene [PMID 19770486, 20064835, 26238291, 30157460]; benzo[a]pyrene diol epoxide I [PMID 19150397, 20018196]; bisphenol A [PMID 31601247, 31675489, 33376534]; carbamazepine [PMID 24752500]; chelator [PMID 30911355]; cisplatin [PMID 27392435]; coenzyme Q10 [PMID 21370964]; crocidolite asbestos [PMID 29523930]; decabromodiphenyl ether [PMID 31675489]; diclofenac [PMID 24752500]; dicrotophos [PMID 28302478]; dorsomorphin [PMID 27188386]; doxorubicin [PMID 29803840].
PPP2R5C is affected by enzyme inhibitor [PMID 23301498]; fulvestrant [PMID 31601247]; genistein [PMID 26865667]; ivermectin [PMID 32959892]; lead(0) [PMID 28903495]; lipopolysaccharide [PMID 21370964]; methyl methanesulfonate [PMID 23649840]; methylmercury chloride [PMID 23179753, 28001369]; methylparaben [PMID 31745603]; trichostatin A [PMID 24935251, 26272509, 27188386]; valproic acid [PMID 23179753, 29154799].
PPP2R5C is in a complex with G3BP1; RORA.